Organism: Bacillus cereus (strain ATCC 14579 / DSM 31 / CCUG 7414 / JCM 2152 / NBRC 15305 / NCIMB 9373 / NCTC 2599 / NRRL B-3711)

Member: Polyisoprenyl-teichoic acid--peptidoglycan teichoic acid transferase TagU, gene tagU (BC_5265), UniProt Q815A2, EC 2.7.8.-
  Location: Cell membrane; Single-pass type II membrane protein
  Function: May catalyze the final step in cell wall teichoic acid biosynthesis, the transfer of the anionic cell wall polymers (APs) from their lipid-linked precursor to the cell wall peptidoglycan (PG).
  Evidence for the pathway: by sequence model

Pathway: Cell wall biogenesis in Bacillus cereus (strain ATCC 14579 / DSM 31 / CCUG 7414 / JCM 2152 / NBRC 15305 / NCIMB 9373 / NCTC 2599 / NRRL B-3711).
